Target: MDFI
Organism: Homo sapiens
Identifier: Q99750
Protein name: MyoD family inhibitor

Regulation collected from pathway and interaction resources:
FASTK (Fas-activated serine/threonine kinase) acts on MDFI [HPRD, PhosphoPoint, SPIKE; PMID 16189514, 16713569]
Signalling regulators without a cited paper, each activates MDFI: AKT1, AURKB, CDK5, CDK6, CDK7, CDK9, CDKL5, CLK2, DDR1, DYRK1B, FGFR4, FYN, MAP3K7, MAPK3, MAPK9, MAPKAPK5, MATK, NEK9, PAK1, PRKACA, PRKG1, PRP4K, PTK2, SRPK1, SRPK2, STK24, TNK2, TNNI3K [Wang]; BMPR1B, STK4 [PhosphoNetworks, Wang]
Signalling regulators without a cited paper, each acts on MDFI: CDK18 [PhosphoPoint]
Binding partners, no direction known: AANAT [HINT, InnateDB, IntAct; PMID 25910212, 25416956]; AASDHPPT [HPRD, SPIKE; PMID 16189514, 16713569]; ADAMTSL3 [HuRI, IntAct; PMID 25416956, 32296183]; AKAP17A [HPRD, SPIKE; PMID 16189514, 16713569, 17145710]; AP5Z1 [HPRD, SPIKE; PMID 16189514]; AQP1 [HPRD, HuRI, IntAct, SPIKE; PMID 16189514, 19060904, 19447967, 32296183, 16713569]; AQP5 [HPRD, IntAct, SPIKE; PMID 16189514, 19060904, 16713569]; ARID5A [HuRI, IntAct; PMID 25416956, 32296183]; ATG12 [HPRD, SPIKE; PMID 16189514, 16713569]; ATN1 [HPRD, SPIKE; PMID 16713569]; ATOSB [HuRI, IntAct; PMID 29892012, 32296183]; ATXN7L2 [HPRD, SPIKE; PMID 16713569]; AVPI1 [HuRI, IntAct; PMID 21516116, 25416956, 32296183]; BAALC [HPRD, SPIKE; PMID 16189514, 16713569]; BAHD1 [HPRD, HuRI, IntAct, SPIKE; PMID 16189514, 25416956, 32296183, 16713569]; BANP [HINT, HuRI, IntAct; PMID 26871637, 32296183]; BBS2 [HuRI, InnateDB, IntAct; PMID 25416956, 32296183]; BEX1 [HuRI, IntAct; PMID 25416956, 32296183]; BEX2 [HuRI, IntAct; PMID 32296183]; C10orf62 [HPRD, IntAct; PMID 16189514, 19060904, 19447967, 25416956]; C8orf33 [HuRI, IntAct; PMID 19060904, 32296183]; C8orf48 [HPRD, HuRI, IntAct, SPIKE; PMID 16189514, 19060904, 32296183, 17145710]; CATSPER1 [HPRD, HuRI, IntAct, SPIKE; PMID 16189514, 32296183, 16713569]; CBFA2T2 [HPRD, IntAct, SPIKE; PMID 16189514, 19060904, 21516116, 16713569]; CBX2 [HPRD, HuRI, IntAct, SPIKE; PMID 16189514, 19060904, 16713569]; CCDC116 [HPRD, HuRI, IntAct, SPIKE; PMID 16189514, 25416956, 32296183, 17145710]; CCDC120 [HPRD, SPIKE; PMID 16189514, 17145710]; CCDC185 [HPRD, HuRI, IntAct, SPIKE; PMID 16189514, 32296183]; CDCA7L [HuRI, IntAct; PMID 25416956, 32296183]; CEP57L1 [HuRI, IntAct; PMID 25416956, 32296183]
Binding partners, no direction known: CHIC2 [HPRD, SPIKE; PMID 16189514, 16713569]; CHRNG [HINT, HuRI, IntAct; PMID 25910212, 32296183]; CNNM3 [HPRD, HuRI, IntAct, SPIKE; PMID 16189514, 19060904, 32296183, 16713569]; CREB5 [HuRI, IntAct; PMID 25416956, 27107012, 32296183]; CRX [HPRD, SPIKE; PMID 16189514, 16713569]; CRY1 [HPRD, SPIKE; PMID 16189514, 16713569]; DCAF8 [HPRD, IntAct, SPIKE; PMID 16189514, 19060904, 25416956, 16713569]; DCANP1 [HuRI, IntAct; PMID 25416956, 31515488, 32296183]; DDX19A [HPRD, SPIKE; PMID 16189514, 16713569]; DHRS1 [HPRD, HuRI, IntAct, SPIKE; PMID 16189514, 32296183, 16713569]; DKK1 [HPRD, IntAct, SPIKE; PMID 16189514, 19060904, 31515488, 16713569]; DMRT3 [HuRI, IntAct; PMID 25416956, 32296183]; DNPEP [HPRD, SPIKE; PMID 16189514, 16713569]; DOCK2 [HuRI, IntAct; PMID 25416956, 32296183]; DUSP6 [HPRD, SPIKE; PMID 16189514, 16713569]; EBI3 [HPRD, SPIKE; PMID 16189514, 16713569]; ENKD1 [HPRD, HuRI, IntAct; PMID 16189514, 19447967, 25416956, 32296183]; EWSR1 [HPRD, SPIKE; PMID 16189514, 16713569]; FAM124B [HPRD, IntAct, SPIKE; PMID 16189514, 19060904, 19447967, 17145710]; FAM161A [HuRI, IntAct; PMID 25416956, 32296183]; FBXW5 [HPRD, SPIKE; PMID 16189514, 16713569]; FOXD4L6 [HuRI, IntAct; PMID 25416956, 32296183]; FZD9 [HPRD, SPIKE; PMID 16189514, 16713569]; GATA1 [HINT, IntAct; PMID 25910212, 27107012]; GDF15 [HuRI, IntAct; PMID 19060904, 32296183]; GNAI2 [HPRD, InnateDB, IntAct, SPIKE; PMID 16189514, 25416956, 16713569]; GPRIN2 [HPRD, SPIKE; PMID 16189514, 16713569]; HEYL [HuRI, IntAct; PMID 21516116, 25416956, 32296183]; HNRNPLL [HINT, IntAct; PMID 26871637, 21516116, 25416956]; HOXA1 [HPRD, HuRI, IntAct, SPIKE; PMID 16189514, 21653829, 30886144, 32296183, 16713569]
Binding partners, no direction known: HOXB9 [HPRD, HuRI, IntAct, SPIKE; PMID 16189514, 19060904, 32296183, 16713569]; HTR1B [HINT, IntAct; PMID 25910212, 24722188, 25416956]; ILF3 [HPRD, SPIKE; PMID 16189514, 16713569]; INTS11 [HPRD, SPIKE; PMID 16189514, 16713569]; IQUB [HPRD, HuRI, InnateDB, SPIKE; PMID 16189514]; KIAA0408 [HPRD, SPIKE; PMID 16189514, 16713569]; LASP1 [HPRD, IntAct, SPIKE; PMID 16189514, 19060904, 16713569]; LCE3D [HuRI, IntAct; PMID 32296183]; LCE3E [HuRI, IntAct; PMID 25416956, 32296183]; LCE4A [HuRI, IntAct; PMID 25416956, 32296183]; LMO3 [HPRD, SPIKE; PMID 16189514, 16713569]; LRCH4 [HPRD, IntAct, SPIKE; PMID 16189514, 19060904, 16713569]; LRRN4 [HPRD, SPIKE; PMID 16189514, 16713569]; MAGED1 [HuRI, IntAct; PMID 25416956, 32296183]; MAGEF1 [HuRI, IntAct; PMID 25416956, 31515488]; MAPKBP1 [HuRI, IntAct; PMID 25416956, 32296183]; MCM5 [HPRD, SPIKE; PMID 16189514, 16713569]; MDFI [HPRD, IntAct; PMID 16189514, 25416956, 27107012]; METTL17 [HINT, HPRD, HuRI, IntAct, SPIKE; PMID 26871637, 16189514, 29892012, 32296183, 17145710]; MFSD3 [HPRD, SPIKE; PMID 16189514, 17145710]; NECTIN2 [HPRD, HuRI, IntAct, SPIKE; PMID 16189514, 25416956, 16713569]; NPDC1 [HPRD, HuRI, IntAct, SPIKE; PMID 16189514, 25416956, 32296183, 16713569]; NR1H2 [HPRD, HuRI, IntAct, SPIKE; PMID 16189514, 19060904, 16713569]; NR1H3 [HINT, HuRI; PMID 25910212]; NTAQ1 [HPRD, SPIKE; PMID 16189514, 17145710]; NUFIP2 [HINT, HuRI, IntAct; PMID 33961781, 32296183]; ODAPH [HuRI, IntAct; PMID 25416956, 32296183]; OLIG3 [HuRI, IntAct; PMID 25416956, 32296183]; OTX1 [HPRD, HuRI, IntAct, SPIKE; PMID 16189514, 19447967, 27107012, 30886144, 32296183, 16713569]; PGLS [HPRD, InnateDB, SPIKE; PMID 16189514, 16713569]
Binding partners, no direction known: PHLDA1 [HPRD, IntAct, SPIKE; PMID 16189514, 19060904, 16713569]; PIDD1 [HPRD, IntAct, SPIKE; PMID 16189514, 19060904, 16713569]; PIDD1 [HPRD, IntAct, SPIKE; PMID 16189514, 19060904, 16713569]; PIH1D2 [HuRI, IntAct; PMID 25416956, 32296183]; PIN1 [HPRD, HuRI, IntAct, SPIKE; PMID 16189514, 25416956, 32296183, 16713569]; PRKAB2 [HuRI, IntAct; PMID 24722188, 25416956, 27107012, 31515488, 32296183]; PRPF31 [HINT, IntAct; PMID 25910212, 27107012]; PTPMT1 [HuRI, IntAct; PMID 21516116, 25416956, 32296183]; RABL6 [HPRD, InnateDB, SPIKE; PMID 16189514, 16713569]; REX1BD [HPRD, HuRI, IntAct, SPIKE; PMID 16189514, 19060904, 32296183]; RFX2 [HPRD, SPIKE; PMID 16189514, 16713569]; RIPPLY1 [HuRI, IntAct; PMID 25416956, 32296183]; RTP5 [HuRI, IntAct; PMID 25416956, 32296183]; SERF2 [HPRD, HuRI, SPIKE; PMID 16189514, 16713569]; SFI1 [HPRD, SPIKE; PMID 16189514, 16713569]; SIX1 [HPRD, InnateDB, SPIKE; PMID 16189514, 16713569]; SLC25A10 [HINT, IntAct; PMID 26871637, 19060904, 19447967, 21516116, 25416956]; SLC35A2 [HPRD, SPIKE; PMID 16189514, 16713569]; SLC9A1 [HPRD, SPIKE; PMID 16189514, 16713569]; SPATA8 [HuRI, IntAct; PMID 25416956, 32296183]; SPG7 [HPRD, HuRI, IntAct, SPIKE; PMID 16189514, 25416956, 32296183, 16713569]; SPMAP2 [HPRD, IntAct, SPIKE; PMID 16189514, 19060904, 16713569]; SPRY1 [HuRI, IntAct; PMID 25416956, 32296183]; TAP1 [HPRD, SPIKE; PMID 16189514, 16713569]; THAP7 [HPRD, SPIKE; PMID 16189514, 16713569]; TINAGL1 [HPRD, SPIKE; PMID 16189514, 17145710]; TMEM241 [HPRD, SPIKE; PMID 16189514, 17145710]; TNP2 [HuRI, IntAct; PMID 31515488, 32296183]; TRAF3IP2 [HPRD, SPIKE; PMID 16189514, 16713569]; TRPV6 [HPRD, SPIKE, TRIP; PMID 16189514, 16713569]
Binding partners, no direction known: TUSC2 [HuRI, IntAct; PMID 25416956, 29892012, 32296183]; TYMSOS [HPRD, IntAct; PMID 16189514, 25416956]; USP20 [HuRI, IntAct; PMID 25416956, 32296183]; VHL [HINT, IntAct; PMID 25910212, 25416956, 31515488]; VPS72 [HPRD, IntAct, SPIKE; PMID 16189514, 25416956, 16713569]; WNT11 [HuRI, IntAct; PMID 25416956, 30886144, 32296183]; ZBTB24 [HPRD, HuRI, IntAct, SPIKE; PMID 16189514, 19060904, 25416956, 32296183, 16713569]; ZBTB25 [HPRD, InnateDB, SPIKE; PMID 16189514, 16713569]; ZBTB9 [HuRI, IntAct; PMID 25416956, 32296183]; ZNF101 [HPRD, HuRI, IntAct, SPIKE; PMID 16189514, 25416956, 32296183, 16713569]; ZNF124 [HuRI, IntAct, SPIKE; PMID 25416956, 32296183, 16189514]; ZNF136 [HPRD, HuRI, IntAct, SPIKE; PMID 16189514, 19060904, 21516116, 25416956, 32296183, 16713569]; ZNF205 [HPRD, SPIKE; PMID 16189514, 16713569]; ZNF223 [HuRI, IntAct; PMID 25416956, 31515488, 32296183]; ZNF266 [HuRI, IntAct; PMID 25416956, 32296183]; ZNF408 [HPRD, HuRI, IntAct, SPIKE; PMID 16189514, 19060904, 32296183, 16713569]; ZNF417 [HPRD, HuRI, IntAct, SPIKE; PMID 16189514, 25416956, 32296183, 16713569]; ZNF426 [HPRD, SPIKE; PMID 16189514, 16713569]; ZNF439 [HPRD, IntAct, SPIKE; PMID 16189514, 21516116, 25416956, 32296183, 16713569]; ZNF440 [HPRD, HuRI, IntAct, SPIKE; PMID 16189514, 21516116, 25416956, 27107012, 32296183, 16713569]; ZNF490 [HuRI, IntAct; PMID 21516116, 25416956, 32296183]; ZNF559 [HPRD, HuRI, IntAct, SPIKE; PMID 16189514, 25416956, 29892012, 32296183, 16713569]; ZNF564 [HuRI, IntAct; PMID 25416956, 32296183]; ZNF581 [HPRD, HuRI, IntAct, SPIKE; PMID 16189514, 25416956, 30886144, 32296183, 16713569]; ZNF587 [HuRI, IntAct; PMID 25416956, 32296183]; ZNF607 [HPRD, IntAct, SPIKE; PMID 16189514, 25416956, 16713569]; ZNF646 [HPRD, IntAct, SPIKE; PMID 16189514, 19060904, 16713569]; ZNF670 [HuRI, IntAct; PMID 19060904, 32296183]; ZNF679 [HPRD, HuRI, IntAct, SPIKE; PMID 16189514, 32296183, 16713569]; ZNF696 [HINT, HuRI, IntAct; PMID 33961781, 32296183]
Binding partners, no direction known: ZNF707 [HPRD, HuRI, IntAct, SPIKE; PMID 16189514, 19447967, 32296183, 17145710]; ZNF764 [HPRD, HuRI, IntAct, SPIKE; PMID 16189514, 32296183, 17145710]; ZNF844 [HuRI, IntAct; PMID 25416956, 32296183]

Intercellular roles and location: intracellular